Organophosphorus Compounds
Cavia porcellus, Comparative Toxicogenomics Database, MeSH D009943

Organophosphorus Compounds results in decreased activity of protein:
- ACHE (PMID 20096273)

Interactions in context:
- asoxime chloride inhibits the reaction [Organophosphorus Compounds results in decreased activity of ACHE protein] (PMID 20096273)
- HLo 7 inhibits the reaction [Organophosphorus Compounds results in decreased activity of ACHE protein] (PMID 20096273)
- N,N'-monomethylenebis(pyridiniumaldoxime) inhibits the reaction [Organophosphorus Compounds results in decreased activity of ACHE protein] (PMID 20096273)
- pralidoxime inhibits the reaction [Organophosphorus Compounds results in decreased activity of ACHE protein] (PMID 20096273)
